Compound: 20alpha,22beta-Dihydroxycholesterol
KEGG compound C05501
Also called: (22R)-20alpha,22-Dihydroxycholesterol

Properties:
* Formula: C27H46O3
* Exact mass: 418.3447
* Mol weight: 418.65

Reactions:
* 20alpha,22beta-Dihydroxycholesterol + Oxygen + 2 Reduced adrenal ferredoxin + 2 H+ <=> 4-Methylpentanal + Pregnenolone + 2 H2O + 2 Oxidized adrenal ferredoxin (R03933, EC 1.14.15.6)
* 20alpha-Hydroxycholesterol + Oxygen + 2 Reduced adrenal ferredoxin + 2 H+ <=> 20alpha,22beta-Dihydroxycholesterol + H2O + 2 Oxidized adrenal ferredoxin (R04854, EC 1.14.15.6)
* 22(R)-Hydroxycholesterol + Oxygen + 2 Reduced adrenal ferredoxin + 2 H+ <=> 20alpha,22beta-Dihydroxycholesterol + H2O + 2 Oxidized adrenal ferredoxin (R04855, EC 1.14.15.6)

Pathways:
* Steroid hormone biosynthesis (map00140)
* Metabolic pathways (map01100)

Modules:
* Steroid hormone biosynthesis, cholesterol => pregnenolone => progesterone (M00107)

Classification:
* Lipids > ST  Sterol lipids > ST01 Sterols > ST0101 Cholesterol and derivatives

Cross-references:
* PubChem: 7854
* LIPIDMAPS: LMST01010200
* PDB-CCD: 2DC[PDBj]
* NIKKAJI: J401.177E
